A lipid-related gene of Danio rerio (LIPID MAPS Proteome Database).

GO function: lipid transporter activity (ISS)
GO process: digestion (IEP); lipid metabolic process (IMP); lipid transport (ISS); long-chain fatty acid transport (IMP); medium-chain fatty acid transport (IMP); sprouting angiogenesis (IMP)
Domains: Lipid transport protein, N-terminal; Lipid transport protein, beta-sheet shell; Vitellinogen, beta-sheet N-terminal; Vitellinogen, superhelical

The entry described above is mtp, microsomal triglyceride transfer protein (Danio rerio).